Organism: Homo sapiens
Assembly: Heterodimer

Components:
- RXRA (Retinoic acid receptor RXR-alpha, UniProt P19793), 1 copy
- NR1H2 (Oxysterols receptor LXR-beta, UniProt P55055), 1 copy

Ligands: 9-cis-retinoic acid (CHEBI:50648); oxysterol (CHEBI:53030)
ChEMBL targets: CHEMBL3430878, CHEMBL3883299
Evidence: physical interaction evidence used in manual assertion (ECO:0000353); intact:EBI-16094040
References: PMID 25271621, PMID 18800767, PMID 16107141

Complex: RXRalpha-LXRbeta nuclear hormone receptor complex
Complex Portal accession: CPX-678
Also called: RXRA-LXRB complex; NR2B1-NR1H2 complex

Member of the nuclear receptor (NR) family of ligand-regulated transcription factor complexes controlling the expression of numerous genes with a role in cellular differentiation, proliferation and apoptosis. Key modulator of macrophage cholesterol homeostasis and immune responses. Liver X receptors (LXR) function as lipid-activated transcription factors that mediate cholesterol, glucose and lipid metabolism and reverse cholesterol transport. The 9-cis retinoic acid receptor (retinoid X receptor, RXR) is an important member of the nuclear receptor family because it forms heterodimers with many other receptors, including the all-trans retinoic acid receptor (RAR). The effects of ligands on LXR, RXR, and other NRs are mediated through the ligand-binding domain (LBD). RXRA-LXRB is a permissive receptor that can be activated by the ligands of either partner. Upon ligand binding, the LBD undergoes a conformational change that results in the release of corepressors, the recruitment of coactivators, and the activation of transcription.

Properties: All RXR heterodimers cooperatively bind response elements composed of two hexameric half-sites arranged in a direct repeat configuration with characteristic inter-half-site spacings of 1-5 base-pairs (known as DR1-DR5, respectively), giving the complex specificity for a 12-mer motif. DR motifs are asymmetric and can be read in one direction only. RXR-LXR complexes preferentially bind DR4. RXR and partner NR first dimerize, then bind to the DNA which involves polar functional groups in the minor grooves of DNA, as well as a well-ordered hydration spine associating with the DNA structure. A minor groove compression at the protein-protein junction is also electrostatically favorable. The LBDs share a common, mainly alpha-helical, fold that embeds a hydrophopic ligand-binding pocket. Ligands can affect the conformation of the ligand-dependent activation function 2 (AF-2) residing in the C-terminal alpha helix. An agonist allows this alpha helix to cover the ligand-binding pocket, thereby providing one of the sides in the coactivator-binding pocket. Conversely, an antagonist induces a conformation change blocking the coactivator-binding site and/or leading to recruitment of corepressors.

Gene Ontology: positive regulation of transcription from RNA polymerase II promoter (GO:0045944); hormone-mediated signaling pathway (GO:0009755); retinoic acid binding (GO:0001972); oxysterol binding (GO:0008142); DNA-binding transcription factor activity, RNA polymerase II-specific (GO:0000981); mRNA transcription from RNA polymerase II promoter (GO:0042789); RNA polymerase II transcription factor complex (GO:0090575); retinoic acid-responsive element binding (GO:0044323)